MNXR155993: reaction in the MetaNetX namespace

Reaction: 2-amino-4-oxopentanoate (MNXM1092483) + NADH (MNXM10) + NH4(+) (MNXM729302) = (2R,4S)-2,4-diaminopentanoate (MNXM1092789) + NAD(+) (MNXM8) + H2O (WATER)
Not balanced or not checked.
Compounds:
- 2-amino-4-oxopentanoate (MNXM1092483; biggM:a24op)
- NADH (MNXM10; chebi:57945), C21H27N7O14P2, charge -2, SMILES NC(=O)C1=CN([C@@H]2O[C@H](COP(=O)([O-])OP(=O)([O-])OC[C@H]3O[C@@H](N4C=NC5=C4N=CN=C5N)[C@H](O)[C@@H]3O)[C@@H](O)[C@H]2O)C=CC1
- NH4(+) (MNXM729302; chebi:28938), H4N, charge 1, SMILES [H][N+]([H])([H])[H]
- (2R,4S)-2,4-diaminopentanoate (MNXM1092789; biggM:dap24)
- NAD(+) (MNXM8; chebi:57540), C21H26N7O14P2, charge -1, SMILES NC(=O)C1=CC=C[N+]([C@@H]2O[C@H](COP(=O)([O-])OP(=O)([O-])OC[C@H]3O[C@@H](N4C=NC5=C4N=CN=C5N)[C@H](O)[C@@H]3O)[C@@H](O)[C@H]2O)=C1
- H2O (WATER; mnx:WATER), H2O, charge 0, SMILES [H]O[H]

The same reaction in each source database:
- BiGG DOP2: Nicotinamide adenine dinucleotide - reduced + Ammonium + 2-amino-4-oxopentanoate = H2O H2O + Nicotinamide adenine dinucleotide + (2R,4S)-2,4-diaminopentanoate
